Organism: Homo sapiens
Source: UniProt tissue, tissue

Members (6):
FNDC1, FTO, FXR1, FXR2, NPDC1, SLC30A6

Category: Especially